MNXR134596: reaction in the MetaNetX namespace

Reaction: 2 L-glutamine (MNXM37) + 2 ATP (MNXM3) + cob(II)yrinate (MNXM741356) + 2 H2O (WATER) = 2 L-glutamate (MNXM741173) + Cob(II)yrinate diamide (MNXM741311)
Not balanced or not checked.
EC numbers: 6.3.1.-

The same reaction in each source database:
- ModelSEED rxn04053: 2 H2O + 2 ATP + 2 L-Glutamine + Cobyrinate = 2 L-Glutamate + Cob(II)yrinate diamide
